MNT3 (SGD:S000001276)
GO-CAM causal activity model. Organism: Saccharomyces cerevisiae S288C.

Annotated activities:
- MNT3 has alpha-1,3-mannosyltransferase activity [genetic interaction: PMID 10521541]
- MNT3 acts in protein O-linked glycosylation [mutant phenotype: PMID 10521541]
Other statements:
- MNT3 (located in Golgi apparatus) [direct assay: PMID 30700649]
- MNT3 (located in fungal-type vacuole) [high throughput direct assay: PMID 26928762]